Gene cluster studied by experiment.
Organism: Vibrio parahaemolyticus
Genome: BA000032.2, 67900-82169
Loci: VPA0076-VPA0088
Evidence: qRT-PCR, microarray
PMID: 31133029

Genes in order:

VPA0076, 1-798 (-): transcription factor, MarR,DBD-SUPERFAMILY + 0040266
VPA0077, 1039-1800 (+): signal transduction protein, PfkB
VPA0078, 1819-2343 (+): putative membrane protein
VPA0079, 2351-2671 (+): signal transduction protein, AraC_binding
VPA0080, 2712-3347 (+): putative sugar-phosphate isomerase
VPA0081, 3424-4335 (+): hypothetical protein
VPA0082, 4434-5363 (+): signal transduction protein, PfkB
VPA0083, 5375-5998 (+): 4-hydroxy-2-oxoglutarate aldolase/2-deydro-3-deoxyphosphogluconate aldolase
VPA0084, 6184-7923 (-): transporter, TC 2.A.21.3.12
VPA0085, 8053-8730 (+): transporter, TC 1.B.35.1.7
VPA0086, 8746-10974 (+): CAZyme, PL9_1
VPA0087, 11275-13047 (+): transporter, TC 2.A.21.3.12
VPA0088, 13104-14270 (+): CAZyme, PL22 + PL22

The entry described above is pectin degradation locus of Vibrio parahaemolyticus (PUL0081).